Reaction: 3'-Phosphoadenylyl sulfate + Carbonic anhydrase VI <-> Adenosine 3',5'-bisphosphate + Carbonic anhydrase VI 4-sulfate (SABIO-RK)

Homo sapiens: Sulfotransferases (EC 2.8.2), CHST8 (Q9H2A9). Source: Molecular cloning and characterization of GalNAc 4-sulfotransferase expressed in human pituitary gland (PMID 11001942).
  - Carbonic anhydrase VI + 3'-Phosphoadenylyl sulfate => Adenosine 3',5'-bisphosphate + Carbonic anhydrase VI 4-sulfate; tissue pituitary gland; activated by 2-Mercaptoethanol; rate law Michaelis-Menten; recombinant; pH 7.2, 28 °C; concentration(3'-Phosphoadenylyl sulfate) 1e-06 M, concentration(Carbonic anhydrase VI) 5e-07 to 2e-05 M, Km(Carbonic anhydrase VI) 1e-05 M, concentration(2-Mercaptoethanol) 0.04 M